SCARB2: pathway-derived functional interactions
Reactome functional interaction network. Organism: Homo sapiens.

SCARB2 is acted on by [expression control] SPI1.
SCARB2 is functionally linked, without direction, to [same complex, shared input] AAK1, ACTR2, ACTR3, AMPH, ARPC1A, ARPC2, ARPC3, ARPC4, ARPC5, BIN1, CLTA, CLTB, CLTC, CLTCL1, CTTN, DNAJC6, DNM2, EPS15, FCHO1, FCHO2, FNBP1, FNBP1L, GAK, GAPVD1, HIP1, HIP1R, HSPA8, ITSN1, NECAP1, OCRL, PACSIN2, PIK3C2A, RAB5A, REPS1, SGIP1, SH3GL2, SNX9, SYNJ1, SYNJ2, TRIP10, WASL.
SCARB2 is inhibited by (-) [inhibition, same complex, shared input] AP2A1, AP2A2, AP2B1, AP2M1, AP2S1.